Gene cluster studied by experiment.
Organism: Bacteroides uniformis
Genome: NZ_DS362241.1, 149200-163732
Loci: BACUNI_RS07655-BACUNI_RS07685 (BACUNI_01484-BACUNI_01490)
Evidence: qRT-PCR, affinity gel electrophoresis, isothermal titration calorimetry
PMID: 32265336

Genes in order:

BACUNI_RS07655 (bglX), 1-2253 (-): CAZyme, GH3
BACUNI_RS07660, 2256-3545 (-): CAZyme, GH158
BACUNI_RS07665, 3634-4995 (-): CAZyme, GH16_3
BACUNI_RS07670, 5134-6507 (-): signal transduction protein, Y_Y_Y
BACUNI_RS07675, 6539-8128 (-): RagB/SusD family nutrient uptake outer membrane protein
BACUNI_RS07680, 8147-11350 (-): transporter, TC 1.B.14.6.1
BACUNI_RS07685, 11642-14533 (-): transcription factor, GerE

The entry described above is beta-glucan degradation locus of Bacteroides uniformis (PUL0118).